Ortholog: E3 ubiquitin-protein ligase LubX
KEGG ortholog K15488
Symbol: lubX

## Pathways
- Legionellosis (map05134)

## References
- Newton HJ et al. Molecular pathogenesis of infections caused by Legionella pneumophila. Clin Microbiol Rev 23:274-98 (2010) doi:10.1128/CMR.00052-09
- Kubori T et al. Legionella translocates an E3 ubiquitin ligase that has multiple U-boxes with distinct functions. Mol Microbiol 67:1307-19 (2008) doi:10.1111/j.1365-2958.2008.06124.x
